Reaction: ATP + 1-Phosphatidyl-1D-myo-inositol 3-phosphate <-> ADP + 1-Phosphatidyl-1D-myo-inositol 3,5-bisphosphate (SABIO-RK)